Target: ACTR1B
Organism: Homo sapiens
Identifier: P42025
Protein name: Beta-centractin

Regulation collected from pathway and interaction resources:
AR (Androgen receptor) regulates transcription of ACTR1B [HTRIdb; PMID 20610535]
Binding partners, no direction known: CHD3 [HPRD, SPIKE; PMID 16169070]; DCTN1 [HINT, HPRD, IntAct, SPIKE; PMID 12857853, 33961781]

Intercellular roles and location: ecm, intracellular